Reaction: 24 UDP (MNXM1102128) + Myristoyllipoteichoic acid (n=24), linked, N-acetyl-D-glucosamine (MNXM8894) = 24 UDP-N-acetyl-alpha-D-glucosamine (MNXM1104529) + Myristoyllipoteichoic acid (n=24), linked, unsubstituted (MNXM5827)
Not balanced or not checked.
Compounds:
- UDP (MNXM1102128; chebi:58223), C9H11N2O12P2, charge -3, SMILES O=C1C=CN([C@@H]2O[C@H](COP(=O)([O-])OP(=O)([O-])[O-])[C@@H](O)[C@H]2O)C(=O)N1
- Myristoyllipoteichoic acid (n=24), linked, N-acetyl-D-glucosamine (MNXM8894; seedM:cpd15765)
- UDP-N-acetyl-alpha-D-glucosamine (MNXM1104529; chebi:57705), C17H25N3O17P2, charge -2, SMILES CC(=O)N[C@H]1[C@@H](OP(=O)([O-])OP(=O)([O-])OC[C@H]2O[C@@H](N3C=CC(=O)NC3=O)[C@H](O)[C@@H]2O)O[C@H](CO)[C@@H](O)[C@@H]1O
- Myristoyllipoteichoic acid (n=24), linked, unsubstituted (MNXM5827; seedM:cpd15747)

The same reaction in each source database:
- ModelSEED: 24 UDP-N-acetylglucosamine + Myristoyllipoteichoic acid (n=24), linked, unsubstituted = 24 UDP + Myristoyllipoteichoic acid (n=24), linked, N-acetyl-D-glucosamine

Names: myristoyl-lipoteichoic acid synthesis (n=24), linked, N-acetylglucosamine substituted
EC numbers: 2.7.8.-
Source identifiers: ModelSEED rxn10308
MetaNetX MNXR136304
